# Androstane esters

SwissLipids class SLM:000501277.
Parent class: Androstane derivatives
ChEBI: CHEBI:131737
Lipid structures in the class: 2